Triiodothyronine
Larus hyperboreus, Comparative Toxicogenomics Database, MeSH D014284

Triiodothyronine binds to protein:
- TTR (PMID 19033396)

Interactions in context:
- [2,2',4,4'-tetrabromodiphenyl ether analog binds to TTR protein] inhibits the reaction [Triiodothyronine binds to TTR protein] (PMID 19033396)
- [2,2',4,4'-tetrabromodiphenyl ether binds to TTR protein] inhibits the reaction [Triiodothyronine binds to TTR protein] (PMID 19033396)
- [Polychlorinated Biphenyls binds to TTR protein] inhibits the reaction [Triiodothyronine binds to TTR protein] (PMID 19033396)
